Category: TM4SF5
Organism: Homo sapiens
Source: HPMR, subclass

Members (21):
1. CD37, CD53, CD82, PRPH, PRPH2, ROM1, TM4SF1, TM4SF4, TM4SF5, TSPAN1, TSPAN12, TSPAN13, TSPAN16, TSPAN17, TSPAN18, TSPAN19, TSPAN2, TSPAN31, TSPAN32, UPK1A, UPK1B